Pathway figure: Mass spectrometry imaging reveals substrate channeling by the purinosome, a liquid-like multi-enzyme assembly
Paper: Liquid-liquid phase separation: a principal organizer of the cell’s biochemical activity architecture. Jason Z. Zhang, et al. Trends Pharmacol Sci. ;42(10):845-856. PMC8858030, F3
Candidate Homo sapiens genes, from OCR of the figure and alias matching: PPAT, AIR, PFAS, PAICS, ADSL, GMPS

Caption: (Upper panel) In gas cluster ion beam secondary ion mass spectrometry (GCIB-SIMS), clusters containing many thousands of ionized gas molecules (e.g., [CO2]n+, where n>10,000) are a fired at high velocity (primary ion beam) to liberate molecular ions from the surface of a frozen sample (e.g., a cell). These molecular ions are then extracted and focused into a secondary ion beam that travels into the detector. The primary ion beam is focused into a small spot (e.g., 1 μm × 1 μm × 400 nm) and raster scanned at different depths across the sample to create a 3D “image” where each voxel corresponds to a mass spectrum. (Lower panel) Pareek et al. used this technology to directly visualize the substrate-channeling behavior of the purinosome, a multi-enzyme condensate that controls de novo purine biosynthesis, in HeLa cells []. Based on their studies, the authors were ultimately able to conclude that active purinosomes comprise all 9 enzymes responsible for catalyzing the 14-step synthesis of AMP and GMP from PRPP in a highly channeled process, insulated from the bulk cytosol, and that localization near mitochondria further allows purinosomes to effectively channel necessary cofactors, produced via mitochondrial metabolism, directly into the de novo purine biosynthesis pathway.
